MNXR160290: Phosphatidate phosphatase (16:0/22:6(4Z,7Z,10Z,13Z,16Z,19Z))

Reaction: 1,2-Diacyl-sn-glycerol(16:0/22:6(4Z,7Z,10Z,13Z,16Z,19Z)) (MNXM1091518) + phosphate (MNXM9) = 1-hexadecanoyl-2-4,7,10,13,16,19-docosahexaenoyl-sn-glycerol-3-phosphate (MNXM1093532) + H2O (WATER)
Not balanced or not checked.
Compounds:
- 1,2-Diacyl-sn-glycerol(16:0/22:6(4Z,7Z,10Z,13Z,16Z,19Z)) (MNXM1091518; biggM:12dgr160226n3)
- phosphate (MNXM9; chebi:43474), HO4P, charge -2, SMILES [H]OP(=O)([O-])[O-]
- 1-hexadecanoyl-2-4,7,10,13,16,19-docosahexaenoyl-sn-glycerol-3-phosphate (MNXM1093532; biggM:pa160226n3)
- H2O (WATER; mnx:WATER), H2O, charge 0, SMILES [H]O[H]

The same reaction in each source database:
- BiGG PAPA_PALM_DHA_c (Phosphatidate phosphatase (16:0/22:6(4Z,7Z,10Z,13Z,16Z,19Z))): Phosphate + 1,2-Diacyl-sn-glycerol(16:0/22:6(4Z,7Z,10Z,13Z,16Z,19Z)) = H2O H2O + 1-hexadecanoyl-2-4,7,10,13,16,19-docosahexaenoyl-sn-glycerol-3-phosphate
